Curated chemical-gene interactions, Comparative Toxicogenomics Database
Organism: Homo sapiens

The compound results in increased expression of mRNA:
- HRAS, NQO1 (PMID 11008122)
- ABCC4 (PMID 22155354)
- CYP1A1 (PMID 10706104)
- CYP1B1 (PMID 21028851)

The compound results in decreased expression of protein:
- BAD, BCL2L1, BID (PMID 15698582)

The compound results in increased phosphorylation of protein:
- BAD, MAPK14, MAPK8 (PMID 15698582)

The compound results in increased expression of protein:
- ABCC4 (PMID 22155354)

The compound results in increased cleavage of protein:
- PARP1 (PMID 15572374)

Interactions in context:
- ABCC4 protein results in increased export of the compound (PMID 22155354)
- [ABCC4 protein results in increased export of the compound] which results in decreased chemical synthesis of benzo(a)pyrene-7,8-dihydrodiol-9,10-epoxide-DNA (PMID 22155354)
- AKR1A1 protein affects the metabolism of and results in increased activity of the compound (PMID 15720144)
- [AKR1A1 protein co-treated with NADP] results in increased oxidation of and affects the activity of the compound (PMID 21910479)
- AKR1A1 protein results in decreased susceptibility to the compound (PMID 22053912)
- NADP promotes the reaction [AKR1A1 protein affects the metabolism of and results in increased activity of the compound] (PMID 15720144)
- NAD promotes the reaction [AKR1A1 protein affects the metabolism of and results in increased activity of the compound] (PMID 15720144)
- ponalrestat inhibits the reaction [AKR1A1 protein results in decreased susceptibility to the compound] (PMID 22053912)
- [AKR1B1 protein co-treated with NADP] results in increased oxidation of and affects the activity of the compound (PMID 21910479)
- [AKR1B10 protein co-treated with NADP] results in increased oxidation of and affects the activity of the compound (PMID 21910479)
- [AKR1C1 protein co-treated with NADP] results in increased oxidation of and affects the activity of the compound (PMID 21910479)
- [AKR1C2 protein co-treated with NADP] results in increased oxidation of and affects the activity of the compound (PMID 21910479)
- [AKR1C3 protein co-treated with NADP] results in increased oxidation of and affects the activity of the compound (PMID 21910479)
- [AKR1C4 protein co-treated with NADP] results in increased oxidation of and affects the activity of the compound (PMID 21910479)
- the compound inhibits the reaction [Tetrachlorodibenzodioxin results in increased expression of CYP1A1 mRNA] (PMID 21028851)
- [Benzo(a)pyrene results in increased expression of CYP1A1 mRNA] which results in increased secretion of the compound (PMID 32227843)
- CYP1A1 protein affects the metabolism of and results in increased activity of the compound (PMID 15720144)
- CYP1A1 protein promotes the reaction [the compound results in increased mutagenesis of HPRT1 gene] (PMID 17525473)
- CYP1A1 protein results in increased chemical synthesis of the compound (PMID 19879933)
- GSTM1 protein inhibits the reaction [CYP1A1 protein promotes the reaction [the compound results in increased mutagenesis of HPRT1 gene]] (PMID 17525473)
- hyperforin inhibits the reaction [CYP1A1 protein affects the metabolism of the compound] (PMID 14633740)
- hypericin inhibits the reaction [CYP1A1 protein affects the metabolism of the compound] (PMID 14633740)
- Medroxyprogesterone Acetate inhibits the reaction [the compound results in increased expression of CYP1A1 mRNA] (PMID 10706104)
- pseudohypericin inhibits the reaction [CYP1A1 protein affects the metabolism of the compound] (PMID 14633740)
- Quercetin inhibits the reaction [CYP1A1 protein affects the metabolism of the compound] (PMID 14633740)
- Ursodeoxycholic Acid inhibits the reaction [the compound results in increased expression of CYP1A1 mRNA] (PMID 10706104)
- the compound inhibits the reaction [Tetrachlorodibenzodioxin results in increased expression of CYP1B1 mRNA] (PMID 21028851)
- bergamottin inhibits the reaction [CYP1B1 protein results in increased oxidation of the compound] (PMID 15861043)
- CYP1B1 protein affects the metabolism of and results in increased activity of the compound (PMID 15720144)
- CYP1B1 protein results in increased chemical synthesis of the compound (PMID 19879933)
- CYP1B1 protein results in increased oxidation of the compound (PMID 15861043)
- imperatorin inhibits the reaction [CYP1B1 protein results in increased oxidation of the compound] (PMID 15861043)
- isoimperatorin inhibits the reaction [CYP1B1 protein results in increased oxidation of the compound] (PMID 15861043)
- isopimpinellin inhibits the reaction [CYP1B1 protein results in increased oxidation of the compound] (PMID 15861043)
- NADP promotes the reaction [CYP1B1 protein affects the metabolism of and results in increased activity of the compound] (PMID 15720144)
- [CYP2S1 protein co-treated with cumene hydroperoxide] results in increased oxidation of the compound (PMID 19713358)
- [[CYP2S1 protein co-treated with cumene hydroperoxide] results in increased oxidation of the compound] which results in increased abundance of benzo(a)pyrene-7,8,9,10-tetrol (PMID 19713358)
- [[CYP2S1 protein co-treated with Hydrogen Peroxide] results in increased oxidation of the compound] which results in increased abundance of benzo(a)pyrene-7,8,9,10-tetrol (PMID 19713358)
- [the compound binds to and results in increased activity of NR1I2 protein] which results in increased expression of CYP3A4 mRNA (PMID 23845848)
- CYP3A4 protein affects the metabolism of the compound (PMID 2271712, 2655891)
- CYP3A4 protein results in increased metabolism of and results in increased activity of the compound (PMID 2509067)
- [CYP3A4 protein results in increased metabolism of Benzo(a)pyrene] which results in increased chemical synthesis of the compound (PMID 2509067)
- the compound binds to and results in increased activity of NR1I2 protein (PMID 23845848)
- 2-(2-amino-3-methoxyphenyl)-4H-1-benzopyran-4-one inhibits the reaction [the compound results in increased cleavage of PARP1 protein] (PMID 15572374)
- PTGS1 protein results in increased metabolism of the compound (PMID 11159734)
- PTGS2 protein results in increased metabolism of the compound (PMID 11159734)
- the compound results in increased expression of and results in increased phosphorylation of TP53 protein (PMID 15698582)
- Etoposide promotes the reaction [TP53 protein results in increased chemical synthesis of the compound] (PMID 29471073)
- TP53 protein results in increased chemical synthesis of the compound (PMID 29471073)
- [TP53 protein results in increased susceptibility to Etoposide] which results in decreased chemical synthesis of the compound (PMID 29471073)
- UGT2A1 protein results in increased glucuronidation of the compound (PMID 21164388)

Effects on cell and tissue processes:
- [Cisplatin results in decreased benzene-containing compound metabolic process] which results in decreased chemical synthesis of the compound, in HCT116 Cells (PMID 29471073)
- [ellipticine results in decreased benzene-containing compound metabolic process] which results in decreased chemical synthesis of the compound, in HCT116 Cells (PMID 29471073)

Compound: benzo(a)pyrene 7,8-dihydrodiol (MeSH C017228)
